P61A6 compound
Homo sapiens, Comparative Toxicogenomics Database, MeSH C585533

P61A6 compound results in increased expression of protein:
- CDKN1A (PMID 22028818)

Effects on cell and tissue processes:
- P61A6 compound results in decreased cell population proliferation, in K562 Cells (PMID 18230616)
- P61A6 compound results in decreased cell population proliferation, in Jurkat Cells (PMID 18230616)
- P61A6 compound results in decreased cell population proliferation, in Pancreas, Cell Line, Tumor (PMID 18230616)
- P61A6 compound results in decreased cell population proliferation, in Breast, Cell Line, Tumor (PMID 18230616)
- P61A6 compound results in decreased cell population proliferation, in MCF-7 Cells (PMID 18230616)
- P61A6 compound results in increased negative regulation of mitotic cell cycle, in Pancreas, Cell Line, Tumor (PMID 18230616, 22028818)
- P61A6 compound results in increased negative regulation of mitotic cell cycle, in MCF-7 Cells (PMID 18230616)
- P61A6 compound results in increased negative regulation of mitotic cell cycle, in Jurkat Cells (PMID 18230616)
- P61A6 compound results in increased negative regulation of mitotic cell cycle, in Breast, Cell Line, Tumor (PMID 18230616)
